Organism: Homo sapiens
Source: CollecTRI2
Regulator class: transcription cofactor
Content: signed links from curated resources and from text mining of abstracts (ExTRI2); counts in brackets are statements of an increase or a decrease

Activated targets (1):
- FBXL5 (F-box and leucine rich repeat protein 5): ExTRI2; PMID 22137896

Regulator: MED29 (mediator complex subunit 29)
